Organism: Escherichia coli K-12 MG1655
General function: potassium ion transport

Gene Ontology:
Function: integral component of membrane; plasma membrane; potassium ion transport; solute:proton antiporter activity

Protein: Inner membrane protein YbaL (ybaL, b0478, UniProt P39830)